Ortholog: periostin
KEGG ortholog K24790
Symbol: POSTN

Functional classification
- KEGG Orthology (KO) > Brite Hierarchies > Protein families: signaling and cellular processes > Domain-containing proteins not elsewhere classified
- Domain-containing proteins not elsewhere classified > Other domain-containing proteins > Fasciclin domain-containing proteins

Genes in model organisms
- Homo sapiens (human): POSTN
- Mus musculus (house mouse): Postn
- Rattus norvegicus (rat): Postn
- Danio rerio (zebrafish): postnb, postna

References
- Takeshita S et al. Osteoblast-specific factor 2: cloning of a putative bone adhesion protein with homology with the insect protein fasciclin I. Biochem J 294 ( Pt 1):271-8 (1993) PMID:8363580
